SHP2 improves ovarian morphology and steroidogenic function in a rat PCOS model by modulating IRE1A/XBP1/NLRP3-mediated granulosa cell pyroptosis
SHP2 improves ovarian morphology and steroidogenic function in a rat PCOS model by modulating IRE1α/XBP1/NLRP3-mediated granulosa cell pyroptosis. DongXue Wang, et al. Sci Rep. 2026;16(NA). PMC13144536, F5

SHP2 improves ovarian morphology and steroidogenic function in a rat PCOS model by regulating the IRE1α/XBP1/NLRP3 and ZEB1/PKP3 signaling pathways, thereby influencing granulosa cell pyroptosis and proliferation

Possible Homo sapiens genes, matched automatically to the figure's text: PKP3, E2F1, XBP1, BRD4, ZEB1, NLRP3
